Transport systems of one family in the Transporter Classification Database (Pore-Forming Toxins (Proteins and Peptides)).

The Serratia pore-forming hemolysin/toxin of 1608 aas, ShlA. ShlA expression allows Serratia to trigger a Ca2+ signal that reshapes cytoskeleton dynamics and ends up pushing the Serratia-containing vacuoles out of the cell in an exocytic-like process (Di Venanzio et al. 2016). Thus, pore-forming toxins can allow bacteria to exit without compromising host cell integrity. ShlA triggers cadherin cleavage by promoting calcium influx which activates ADAM10 for proteolysis (Reboud et al. 2017).
  Example: ShlA of Serratia marcescens (P15320) [γ-proteobacteria]
  Substrates: molecule
  Protein: shlA (P15320) - Hemolysin - Serratia marcescens - Cell outer membrane
  PMIDs: 3290200

Haemolysin of 3456 aas. Hemagglutinin repeat-containing protein.
  Example: Haemolysin of Enterobacter agglomerans (Erwinia herbicola) (Pantoea agglomerans)
  Substrates: molecule
  Protein: WP_052259317 - WP_052259317.1 hemagglutinin repeat-containing protein - Pantoea agglomerans - 1 TMS

Two-partner secretion system hemagglutinin TpsA2 of 2521 aas
  Example: Haemagglutinin of Pseudomonas aeruginosa
  Substrates: molecule
  Protein: WP_048276221 - WP_048276221.1 two-partner secretion system putative hemagglutinin TpsA2, partial - Pseudomonas aeruginosa - 1 TMS

Filamentous hemagglutinin protein of 1599 aas. It is a two-partner secretion exoprotein, HrpA.
  Example: Filamentous hemagglutinin of Neisseria meningitidis
  Substrates: molecule
  Protein: WP_002261253 - WP_002261253.1 two-partner secretion exoprotein HrpA, partial - Neisseria meningitidis

Haemolysin XhlA of 1470 aas with 1 N-terminal TMS (Cowles and Goodrich-Blair 2005).
  Example: XhlA of Xenorhabdus nematophila (Achromobacter nematophilus)
  Substrates: molecule
  Protein: Q5GD93 - XhlA - Xenorhabdus nematophila - 1 TMS

Exotoxin, ChlA of 1628 aas (Brumbach et al. 2007).
  Example: ChlA of Chromobacterium violaceum
  Substrates: molecule
  Protein: CV_RS09355 (Q7NWR2) - Probable hemolysin - Chromobacterium violaceum (strain ATCC 12472 / DSM 30191 / JCM 1249 / NBRC 12614 / NCIMB 9131 / NCTC 9757)

Filamentous haemagglutinin family outer membrane protein of 2818 aas.
  Example: Haemagglutinin of Burkholderia ambifaria
  Substrates: molecule
  Protein: B1Z6U1 - Filamentous haemagglutinin family outer membrane protein - Burkholderia ambifaria (strain MC40-6) - 1 TMS

Cytopathogenic toxin, CptA, of 1991 aas and an N-terminal signal TMS. Sneathia amnii is a poorly characterized emerging pathogen that has been implicated in amnionitis and urethritis. Gentile et al. 2020 found that S. amnii damages fetal membranes, and they identified and purified the cytotoxic exotoxin, CptA, that lyses human red blood cells and damages cells from fetal membranes. It binds to red blood cell membranes and forms pores with a diameter of 2.0-3.0 nanometers, resulting in osmolysis. There is an association between Sneathia vaginalis and preterm birth (O'Brien et al. 2023). The Gram-negative anaerobe produces a large exotoxin, the cytopathogenic toxin A (CptA), that forms pores in human epithelial cells and red blood cells. In silico analysis predicts that a large amino-terminal region of the protein is globular and separated from the carboxy-terminal tandem repeats by a disordered region. O'Brien et al. 2023 found that a recombinant protein consisting of the predicted structured amino-terminal portion of CptA and devoid of the repeat region was sufficient to permeabilize epithelial cells and red blood cells. The repeat region was capable of binding to epithelial cells but did not permeabilize them or lyse red blood cells. CptA is the only S. vaginalis virulence factor that has been examined mechanistically (O'Brien et al. 2023).
  Example: CptA of Sneathia amnii
  Substrates: molecule
  Protein: AKC96038.1 - hypothetical protein VC03_06090 - Sneathia amnii - 1 TMS

Substrates: molecule
  Protein: BAA21097.1

Name of this entry: The Bacterial-type Pore-forming Toxin (B-PFT) Family (TC 1.C.75).